# Tadalafil Action Pathway (New) (PW126650)

Organism: Homo sapiens
Category: Drug Action

## Proteins
Guanylate cyclase soluble subunit beta-2 (GUCY1B2, O75343); Guanylate cyclase soluble subunit alpha-2 (GUCY1A2, P33402); Guanylate cyclase soluble subunit alpha-3 (GUCY1A1, Q02108); Guanylate cyclase soluble subunit beta-1 (GUCY1B1, Q02153); cGMP-dependent protein kinase 1 (PRKG1, Q13976); cGMP-dependent protein kinase 2 (PRKG2, Q13237); Myosin light chain 3 (MYL3, P08590); cGMP-specific 3',5'-cyclic phosphodiesterase (PDE5A, O76074)

## Compounds and other labels in the diagram
Butin; Cyclic GMP; Guanosine monophosphate; Manganese; Nitric oxide; Protein; Tadalafil

## Description
Tadalafil is a phosphodiesterase-5 inhibitor used for the treatment of erectile dysfunction, similar to sildenafil; however, tadalafil has a longer duration of action. Sexual stimulation causes the release of nitric oxide (NO) from nerves and endothelial cells into the penis. NO activates the enzyme guanylate cyclase.2 The activation of this enzyme is followed by the synthesis of cyclic guanosine 3',5'-monophosphate (cGMP), activating a cascade of protein kinase-dependent phosphorylation events in smooth muscles, ultimately resulting in the dephosphorylation of myosin light chains within smooth muscle. This activity causes the relaxation of smooth muscle within blood vessels, resulting in the desired vasodilatory effect. Phosphodiesterase-5 breaks down cGMP to GMP. Tadalafil inhibits phosphodiesterase-5, preventing the breakdown of cGMP. This increases the concentration of cGMP, increasing the vasodilation and improving blood flow leading to penile erection. Tadalafil is usually administered orally. It is currently also in use as a therapeutic agent in cardiovascular conditions (e.g. pulmonary arterial hypertension) and being investigated for use in some cancers (as an antihyperplasic agent).

## References
PMID 28741090, PMID 20205489, PMID 23529917, PMID 31643246